tricyclene synthase (TPS10, UniProt Q9ZUH4)

Organism: Arabidopsis thaliana
Cofactors: Magnesium
EC: 4.2.3.15

Function:
Tricyclene synthase is an enzyme found in the chloroplast that can can function as a myrcene synthase and catalyze the conversion of geranyl diphosphate into myrcene. It requires either magnesium or manganese ions as cofactors.

Reactions catalysed:
Geranyl-PP => Pyrophosphate + 7-Methyl-3-methylene-1,6-octadiene